MNXR136286: myristoyl-lipoteichoic acid synthesis (n=24), linked, unsubstituted

Reaction: 24 CMP (MNXM1103302) + Myristoyllipoteichoic acid (n=24), linked, unsubstituted (MNXM5827) = Diglucosyl-1,2 dimyristoylglycerol (MNXM6246) + 24 CDP-glycerol (MNXM740148)
Not balanced or not checked.
EC numbers: 2.7.8.12 (teichoic acid poly(glycerol phosphate) polymerase)

The same reaction in each source database:
- ModelSEED rxn10290 (myristoyl-lipoteichoic acid synthesis (n=24), linked, unsubstituted): 24 CDPglycerol + Diglucosyl-1,2 dimyristoylglycerol = 24 CMP + 24 H+ + Myristoyllipoteichoic acid (n=24), linked, unsubstituted
